immunity protein
KEGG ortholog K20341
Symbol: blpL, cipI

[Pathways]
  Quorum sensing (map02024)
